Organism: Homo sapiens

Regulation collected from pathway and interaction resources:
- ATR (Serine/threonine-protein kinase ATR) acts on [this gene product] [SPIKE; PMID 18077418]
- CDK2 (Cyclin-dependent kinase 2) inhibits [this gene product] [HPRD, PhosphoSite, RLIMS-P, SIGNOR, iPTMnet; PMID 21148318]
- FOXP3 (Forkhead box protein P3) regulates transcription of [this gene product] [HTRIdb; PMID 20554955]
- Phosphorylation at Ser864 by CDK2 [HPRD, PhosphoSite, SIGNOR; PMID 21148318]
- Phosphorylation at Ser1007 by CDK2 [PhosphoSite, RLIMS-P, SIGNOR; PMID 21148318]
- Phosphorylation at Thr1124 by CDK2 [PhosphoSite]
- Phosphorylation at Ser1140 by CDK2 [HPRD, PhosphoSite]
- Phosphorylation at Ser1145 by CDK2 [PhosphoSite]
- Binding partners, no direction known: BRMS1 [BioGRID, HINT, HPRD, Lit-BM-17, SPIKE; PMID 18211900, 16919237, 33961781, 14581478, 17145710]; HDAC1 [HINT, HPRD, SPIKE; PMID 23752268, 33961781, 35271311, 10490602]; HDAC2 [HPRD, SPIKE; PMID 10490602]; HDAC3 [HPRD, SPIKE; PMID 10490602]; RBL1 [ELM, HINT; PMID 1857421, 35716663, 8414517]

Intercellular roles and location: intracellular

Target: ARID4A
Identifier: P29374
Protein name: AT-rich interactive domain-containing protein 4A